NuRD complex assembly

Organism: Homo sapiens
Source: Reactome R-HSA-9937850

Parent pathway: CHD3, CHD4, CHD5 subfamily
Contains the pathways:
- Interaction of NuRD complexes with transcription factors

The nucleosome remodeling and deacetylase (NuRD) complex is a multi-protein ATP-dependent chromatin remodeler that, uniquely, combines histone deacetylase activity with ATPase and DNA translocase activities (Tong et al, 1998; Xue et al, 1998; reviewed in Alendar and Berns, 2021; Boulasiki et al, 2023; Eustermann et al, 2024). In humans, the ATPase activity is provided by one of three CHD proteins, CHD3, CHD4 or CHD5, each of which assemble into NuRD complexes with overlapping but distinct composition and roles (Le Guezennec et al, 2006; Kolla et al, 2015; Nitarska et al, 2016; reviewed in Alendar and Berns, 2021; Asmamaw et al, 2024). Histone deacetylase activity is contributed by either HDAC1 or HDAC2 (Zhang et al, 1999). In addition, the NuRD complex contains five additional core components, each of which exists in humans as members of paralogous protein families: metastasis-associated protein 1 (MTA1), MTA2 or MTA3; RBBP4 or RBBP7; methyl-CpG-binding domain protein 2 (MBD2) or MBD3; GATAD2A or GATAD2B; and cyclin-dependent kinase 2-associated protein 1 (CDK2AP1) or CDK2AP2 (reviewed in Alendar and Berns, 2021; Boulasiki et al, 2023; Asmamaw et al, 2024). NuRD complex assembly is thought to nucleate around a core complex consisting of HDAC1/2, MTA1/2/3 and RBBP4/7, to which the other subunits are then recruited (reviewed in Boulasiki et al, 2023; Asmamaw et al, 2024). The compositional diversity of NuRD complexes has made categorically defining complex stoichiometry and structure challenging, so although numerous structures of individual components or subcomplexes have been solved, no complete structure exists. Although NuRD complexes were initially identified as transcriptional repressors, it is now appreciated that they can act as activators as well (Williams et al, 2004; Bornelov et al, 2018; reviewed in Alendar and Berns, 2021). Although many components of the complex are able to interact with DNA and/or histones, recruitment of NuRD to target genes is predominantly mediated by interaction with transcription factors (reviewed in Alendar and Berns, 2021; Asmamaw et al, 2024);
In addition to being part of the NuRD complex, subfamily II CHD proteins may also be part of other chromatin modifying complexes, such as the CHD4-ChADH complex (Kaaij et al, 2019), and have indeed been shown to have chromatin sliding activity in vitro in the absence of interacting protein partners (Zhong et al, 2020; reviewed in Boulasiki et al, 2023; Alendar and Berns, 2021).
References, PMID: 34725129, 37190088, 25825869, 9804427, 32251276, 31491387, 10444591, 30008319, 27806305, 15189737, 16428440, 38081975, 9885572, 38971208

Steps in order:

Step 1. GATAD2A is SUMOylated
GATAD2A is sumoylated at lysine residues K30 and K487 (Gong et al, 2006; Mor et al, 2018). In HEK293 and NIH3T3 cells, sumoylation of GATAD2A contributes to the repressive activity of the NuRD complex, and mutation of K30 abolishes the interaction of GATAD2A with HDAC1 (Gong et al, 2006), while in MEFs, mutation of K30 impairs NuRD-dependent cellular reprogramming (Mor et al, 2018). Post-translational modifications of NuRD components may alter the compositional bias of the complex and in this way affect function (reviewed in Reid et al, 2023; Torchy et al, 2015).
Equation: GATAD2A + 2 SUMO1:C93-UBE2I → 2 UBE2I + polySUMO1-K30, K487 GATAD2A
Compartment: nucleoplasm
Catalyst: SUMO1:C93-UBE2I, SUMO transferase activity (active unit: UBE2I)
Where:
  SUMO1:C93-UBE2I = complex of SUMO1-C93-UBE2I, UBE2I-G97-SUMO1
  SUMO1-C93-UBE2I: with S-(glycyl)-L-cysteine (Cys-Gly) at 93
  UBE2I-G97-SUMO1: with S-(glycyl)-L-cysteine (Cys-Gly) at 97
  polySUMO1-K30, K487 GATAD2A: with sumoylated lysine at 30, sumoylated lysine at 487
References, PMID: 16738318, 35798615, 30122475, 25796366
Followed by: step 5

Step 2. HDAC1, 2 bind MTA1, 2, 3 and RBBP4,7
The NuRD complex is assembled on the core consisting of the MTA, HDAC and RBBP proteins (Millard et al, 2016; Low et al, 2020; Schmidberger et al, 2016; Alqarni et al, 2014; Reid et al, 2023). The metastasis-associated proteins MTA1, 2 and 3 are critical to nucleation of this core complex, as they contact HDAC proteins through their ELM and SANT domains (Millard et al, 2014) and RBBP4/7 through one (MTA3) or two (MTA1, 2) RBBP4/7 binding domains in the C-terminal (Alqarni et al, 2014; Millard et al, 2016; Schmidberger et al, 2016). The MTA ELM domain additionally contributes to MTA dimerization (Millard et al, 2013). The N-terminal of MTA proteins contains an bromo-homology domain (BAH) that has been shown, at least in other proteins, to interact with H3K27me3, H4K20me2 and H3K9me2 nucleosome methylation marks (Fan et al, 2020; Kuo et al, 2012; Du et al, 2012; Millard et al, 2020). In the structure of an MTA1:HDAC1 subcomplex, the MTA BAH domain is positioned next to the active site of HDAC1, potentially facilitating interaction of modified nucleosomes with the active site (Millard et al, 2020).
RBBP4 and RBBP7 proteins interact both with histone H3 and H4 as well as with numerous transcription factors, and appear to play a role in recruiting their associated complexes to the DNA (Schmidberger et al, 2016; Alqarni et al, 2014; Murzina et al 2008; Hong et al, 2005; Lauberth and Rauchman, 2006; Lejon et al, 2011; Liu et al, 2014). RBBP4/7 interacts with MTA proteins through the H4 binding surface, suggesting that RBBP4/7:H4 contacts are not supported in the context of the NuRD complex (Schmidberger et al, 2016; Alqarni et al, 2014).
Structural, crosslinking and pulldown studies suggests that the overall stoichiometry of the NuRD core is 4:2:2 for RBBP4/7:MTA1,2,3:HDAC1:2 (Alqarni et al, 2104; Schmidberger et al, 2016; Millard et al, 2013; Millard et al, 2016; Millard et al, 2020; Low et al, 2020; Spruijt et al, 2021; Reid et al, 2023).
Equation: 2 MTA1, MTA2, MTA3 + 4 RBBP4,7 + 2 HDAC1,HDAC2 → HDAC1, HDAC2:MTA1, MTA2, MTA3:RBBP4,RBBP7
Compartment: nucleoplasm
Where:
  MTA1, MTA2, MTA3 = any of MTA1, MTA2, MTA3
  RBBP4,7 = any of RBBP4, RBBP7
  HDAC1,HDAC2 = any of HDAC1, HDAC2
  HDAC1, HDAC2:MTA1, MTA2, MTA3:RBBP4,RBBP7 = complex of 2 MTA1, MTA2, MTA3, 4 RBBP4,7, 2 HDAC1,HDAC2
References, PMID: 38813086, 33283408, 33264408, 24920672, 16707490, 35798615, 33264611, 24554700, 25352341, 21047798, 18571423, 27144666, 23791785, 15920470, 23021223, 27098840, 22398447
Followed by: step 3, step 5

Step 3. PWWP2A, PWWP2B bind HDAC1,2:MTA1,MTA2,MTA3:RPPB4,RPPB7
PWWP2A and PWWP2B are chromatin-binding proteins that bind to H3K36me3, a histone mark associated with gene bodies of actively transcribed genes (Zhang et al, 2018; Link et al, 2018). PWWP2A/B also interact with H2A.Z-containing nucleosomes (a mark enriched at transcriptional start sites) and with H3K27Ac (Link et al, 2018; Zhang et al, 2018).
PWWP2A and PWWP2B interact with the MTA:HDAC:RBBP core and preclude recruitment of MBD, GATA2D and CHD proteins to the NuRD complex (Zhang et al, 2018; Link et al, 2018; reviewed in Reid et al, 2023). Binding of PWWP2A/B appears to be mediated by a R/QPRQV/L motif in the N-terminal region that interacts with MTA1, 2, or 3, with an apparent preference for MTA1 (Zhang et al, 2018; Link et al, 2018). MBD2/3 proteins contain a similar motif, suggesting that PWWP2A/B may compete with MBD2/3 for binding to the NuRD core. Consistent with this model of mutually exclusive binding, co-expression studies with MTA1, HDAC1, MBD3 and PWWP2A in HEK293 cells yielded two distinct complexes; PWWP2A:MTA1:HDAC1 and MBD3:MTA1:HDAC1 (Zhang et al, 2018).
The PWWP2A/B MTA:HDAC complex is enzymatically active, and knockout of PWWP2A/B increases H3K9Ac, H3K27Ac and H2A.ZAc on highly expressed genes (Link et al, 2018; Zhang et al, 2018).
Equation: PWWP2A, PWWP2B + HDAC1, HDAC2:MTA1, MTA2, MTA3:RBBP4,RBBP7 → HDAC1, HDAC2:MTA1,MTA2,MTA3:RBBP4,RBBP7:PWWP2A,PWWP2B
Compartment: nucleoplasm
Where:
  PWWP2A, PWWP2B = any of PWWP2A, PWWP2B
  HDAC1, HDAC2:MTA1,MTA2,MTA3:RBBP4,RBBP7:PWWP2A,PWWP2B = complex of PWWP2A, PWWP2B, HDAC1, HDAC2:MTA1, MTA2, MTA3:RBBP4,RBBP7
References, PMID: 30327463, 35798615, 30228260

Step 4. GATAD2B is SUMOylated
GATAD2B is SUMOylated at lysine residues K33 (Gong et al, 2006). SUMOylation of GATAD2B contributes to the repressive activity of the NuRD complex, and mutation of K33 reduces the interaction of GATAD2B with RBBP4 in HEK293 and NIH 3T3 cells (Gong et al, 2006). Post-translational modifications of NuRD components may alter the compositional bias of the complex and in this way affect function (reviewed in Reid et al, 2023; Torchy et al, 2015).
Equation: GATAD2B + SUMO1:C93-UBE2I → monoSUMO1-K33 GATAD2B + UBE2I
Compartment: nucleoplasm
Catalyst: SUMO1:C93-UBE2I, SUMO transferase activity (active unit: UBE2I)
Where:
  monoSUMO1-K33 GATAD2B: with sumoylated lysine at 33
References, PMID: 16738318, 35798615, 25796366
Followed by: step 5

Step 5. MBD2, MBD3 and GATAD2A, GATAD2B bind core NuRD complex
The core deacetylase module of the NuRD complex consisting of HDAC, MTA and RBBP proteins next recruits a sub-module containing, minimally, MDB proteins 2 or 3 and GATAD2A or GATAD2B (Marhold et al, 2004; Brackertz et al, 2002; Brackertz et al, 2006; Gnanapragasam et al, 2011; Kloet et al, 2015; Desai et al, 2015; Spruijt et al, 2021; reviewed in Leighton and Williams, 2020). Some studies indicate that CHD3 or 4 is additionally recruited as part of this module (Low et al, 2020). Crosslinking, interaction and purification studies suggest that overall the complex has a stoichiometry of 4:2:2:1:1 (RBBP:MTA:HDAC:MBD:GATAD2), with the CHD subunit, when present, more loosely associated and sometimes substoichiometric (Tabar et al, 2017; Low et al, 2020). MBD2 and MBD3 are members of a family of methyl-binding domain proteins. MBD2 binds preferentially to methylated CpG islands while MBD3 has similar binding affinity for both methylated and unmethylated DNA (Cramer et al, 2014; Liu et al, 2019; Liu et al, 2018). MBD2 and MBD3 are mutually exclusive in the NuRD complex, with MBD2-containing NuRD complexes more prevalent at sites of repression and those with MBD3 more highly associated with gene activation (Le Guezennec et al, 2006; Gunther et al, 2013; Shimbo et al, 2013; reviewed in Leighton and Williams, 2020). MDB proteins interact with GATAD2A/GATAD2B (also known as p66 alpha and beta, respectively) through a coiled coil region in the GATAD2 proteins (Gnanapragasam et al, 2011; Brackertz et al, 2002; Brackertz et al, 2006; Walavalkar et al, 2013). The function of the GATAD2 proteins in the NuRD complex is not well established, but they appear to play a role in recruiting the CHD component of the complex (Torrado et al, 2017; Zhang et al, 2016; Low et al, 2016; Low et al, 2020; Gnanapragasam et al, 2011; Brackertz et al, 2002; Spruijt et al, 2016; reviewed in Leighton and Williams, 2020). Although some studies indicate that the GATAD proteins may exist as homodimers (Spruijt et al, 2016), that is not depicted in this pathway to be consistent with the consensus on complex stoichiometry. MBD proteins appear to compete for MTA binding with PWWP2A and PWWP2B, chromatin binding proteins that form an alternative complex with the NuRD core, effectively decoupling the NuRD histone deacetylase complex from the ATPase-dependent chromatin repositioning (Zhang et al, 2018; Link et al, 2018; reviewed in Reid et al, 2023).
Equation: MBD2,MBD3 + HDAC1, HDAC2:MTA1, MTA2, MTA3:RBBP4,RBBP7 + SUMO1-GATAD2A, SUMO1-GATAD2B → HDAC1, HDAC2:MTA1, MTA2, MTA3:RBBP4, RBBP7:MBD2, MBD3:GATAD2A, GATAD2B
Compartment: nucleoplasm
Where:
  MBD2,MBD3 = any of MBD2, MBD3
  SUMO1-GATAD2A, SUMO1-GATAD2B = any of monoSUMO1-K33 GATAD2B, polySUMO1-K30, K487 GATAD2A
  HDAC1, HDAC2:MTA1, MTA2, MTA3:RBBP4, RBBP7:MBD2, MBD3:GATAD2A, GATAD2B = complex of MBD2,MBD3, HDAC1, HDAC2:MTA1, MTA2, MTA3:RBBP4,RBBP7, SUMO1-GATAD2A, SUMO1-GATAD2B
References, PMID: 15516265, 23361464, 33283408, 21490301, 30327463, 27732854, 35798615, 12183469, 25753662, 33264611, 27235397, 23239876, 31626804, 30980593, 29063705, 27117189, 24385926, 16428440, 24307175, 30228260, 16415179, 25123934, 30828972, 29567833
Followed by: step 9, step 6, step 10

Step 6. CHD and CDK2AP subunits are recruited to NuRD
Class II family CHD proteins CHD3, 4 and 5 appear to be more loosely associated with the fully formed NuRD complex (Zhang et al, 2016). Recruitment to the partial complex may be mediated by interaction of the C-terminal portion of CHD with a highly conserved region in the GATAD2 proteins (Torrado et al, 2017; Sher et al, 2019; reviewed in Leighton and Williams, 2020; Reid et al, 2023).
CHD3, CHD4 and CHD5 form distinct NuRD complexes with varied biological roles (Hoffmeister et al, 2017; Kolla et al, 2015; Miccio et al, 2010; reviewed in Alendar and Berns, 2021; Boulasiki et al, 2023; Eusterman et al, 2024; Asmamaw et al, 2024). CHD3 and CHD4 are widely expressed, while CHD5 is highly expressed in the nervous system and in testis (Zhuang et al, 2014, reviewed in Kolla et al, 2014; Reid et al, 2023). Studies in mouse suggest that changes in CHD component of the NuRD complex may regulate biological function during neuronal development (Nitarska et al, 2016).
Proteomic analysis identified CDK2AP1 or CDK2AP2 as additional members of the NuRD complex that, like CHD, are more loosely associated (Le Guezennec et al, 2006; Spruijt et al, 2010; Spruijt et al, 2021). Interaction between CHD and CDK2AP appears to mediate the association with the NuRD complex (Le Guezennec et al, 2006; Spruijt et al, 2021). The role of the CDK2AP protein in the NuRD complex is not well elucidated.
Equation: CHD3, CHD4, CHD5 + HDAC1, HDAC2:MTA1, MTA2, MTA3:RBBP4, RBBP7:MBD2, MBD3:GATAD2A, GATAD2B + CDK2AP1,CDK2AP2 → NuRD
Compartment: nucleoplasm
Where:
  CHD3, CHD4, CHD5 = any of CHD3, CHD4, CHD5
  CDK2AP1,CDK2AP2 = any of CDK2AP1, CDK2AP2
  NuRD = complex of CHD3, CHD4, CHD5, HDAC1, HDAC2:MTA1, MTA2, MTA3:RBBP4, RBBP7:MBD2, MBD3:GATAD2A, GATAD2B, CDK2AP1,CDK2AP2
References, PMID: 34725129, 33283408, 28977666, 37190088, 35798615, 19927129, 31626804, 24419087, 27117189, 29063705, 27806305, 20523938, 31253978, 38081975, 24252660
Followed by: step 7
Leads on, in another pathway, to: NuRD binds TCF19 at PCK1 gene (in Interaction of NuRD complexes with transcription factors); NuRD binds Ikaros family member proteins (in Interaction of NuRD complexes with transcription factors); NuRD binds TCF19 at G6PC gene (in Interaction of NuRD complexes with transcription factors); NuRD binds TCF19 at FBP1 gene (in Interaction of NuRD complexes with transcription factors); ZNF827 and NR2C2,NR2F2 recruit NuRD to telomeric chromatin (in Interaction of NuRD complexes with transcription factors); PHF6 binds NuRD (in Interaction of NuRD complexes with transcription factors)

Step 7. NuRD hydrolyzes ATP to affect nucleosome organization
This reaction shows a generic representation of the histone ATP hydrolysis activity of the NuRD complex on a non-specific acetylated chromatin template. The NuRD complex is recruited to specific regions in the genome by virtue of the DNA- and histone-binding properties of its components, as well as through protein-protein interactions with sequence-specific transcription factors, some of which are illustrated in this pathway (reviewed in Asmamaw et al, 2024; Alendar and Berns, 2021). NuRD binds to a di-nucleosome substrate and interacts with adjacent acetylated nucleosomes (Millard et al, 2013). ATP hydrolysis activity is provided by the CHD component of the NuRD complex, with slightly different outcomes depending on which subunit is present and in which genomic context. CHD3 and CHD4 predominantly use the energy of ATP hydrolysis to slide nucleosomes, while CHD5 disrupts nucleosomes without sliding (Lusser et al, 2005; Liu et al, 2014; Hoffmeister et al, 2017; Quan and Yusufzai, 2014; Manning and Yusufzai, 2017; reviewed in Clapier et al, 2017; Alendar and Berns, 2021). Although it has not been conclusively demonstrated, it is thought that ATP-dependent nucleosome repositioning may facilitate access to the chromatin to allow other interactions, including the interaction of the HDAC components of NuRD with their substrates. Consistent with this, the NuRD complex is only able to promote deacetylation of nucleosome in the presence of ATP (Xue et al, 1998; Tong et al, 1998; Verreault et al, 1998).
Equation: chromatin with acetylated nucleosome + ATP + H2O → ADP + chromatin with acetylated nucleosome + H+ + Pi
Compartment: nucleoplasm
Catalyst: NuRD, ATP hydrolysis activity (active unit: CHD3, CHD4, CHD5) (EC 3.6.1.3)
Where:
  chromatin with acetylated nucleosome = complex of acetylated nucleosome, Double Strand DNA
  acetylated nucleosome = any of acK H4 Nucleosome, acK H2A Nucleosome, acK H2B Nucleosome, acK H3 Nucleosome
  acK H4 Nucleosome = complex of 2 acK HIST1H4 (H4C1), 2 Histone H2B, 2 Histone H2A, 2 Histone H3
  acK HIST1H4 (H4C1): with N6-acetyl-L-lysine
  Histone H2B = any of HIST1H2BK, HIST3H2BB, HIST1H2BA (H2BC1), HIST1H2BC (H2BC4), HIST1H2BD (H2BC5), HIST1H2BL, HIST1H2BN, HIST1H2BM, HIST1H2BB (H2BC3), HIST1H2BH (H2BC9), HIST1H2BO, HIST2H2BE, HIST1H2BJ, H2BFS (H2BC12L)
  Histone H2A = any of Histone H2A-Bbd (H2AB1), HIST1H2AB (H2AC4), HIST1H2AJ, HIST1H2AD (H2AC7), HIST1H2AC (H2AC6), HIST2H2AA3, HIST2H2AC, H2AFJ (H2AJ), H2AFV (H2AZ2), H2AFX (H2AX)
  Histone H3 = any of HIST1H3A (H3C1), HIST2H3A (H3C15), H3F3A (H3-3A)
  acK H2A Nucleosome = complex of 2 HIST1H4 (H4C1), 2 Histone H2B, 2 acK Histone H2A, 2 Histone H3
  acK Histone H2A = any of acK H2AFB1 (H2AB1), Ack-HIST1H2AB (H2AC4), Ack-HIST1H2AJ, Ack-HIST1H2AD (H2AC7), Ack-HIST1H2AC (H2AC6), AcK-HIST2H2AA3, AcK-HIST2H2AC, acK H2AFJ (H2AJ), acK H2AFV (H2AZ2), H2a/x (H2AX) {N6-acetyl-L-lysine}
  acK H2AFB1 (H2AB1): with N6-acetyl-L-lysine
  Ack-HIST1H2AB (H2AC4): with N6-acetyl-L-lysine
  Ack-HIST1H2AJ: with N6-acetyl-L-lysine
  Ack-HIST1H2AD (H2AC7): with N6-acetyl-L-lysine
  Ack-HIST1H2AC (H2AC6): with N6-acetyl-L-lysine
  AcK-HIST2H2AA3: with N6-acetyl-L-lysine
  AcK-HIST2H2AC: with N6-acetyl-L-lysine
  acK H2AFJ (H2AJ): with N6-acetyl-L-lysine
  acK H2AFV (H2AZ2): with N6-acetyl-L-lysine
  acK H2B Nucleosome = complex of 2 HIST1H4 (H4C1), 2 Histone H2A, 2 acK Histone H2B, 2 Histone H3
  acK Histone H2B = any of AcK-HIST1H2BK, AcK-HIST3H2BB, AcK-HIST1H2BA (H2BC1), AcK-HIST1H2BC (H2BC4), AcK-HIST1H2BD (H2BC5), AcK-HIST1H2BL, AcK-HIST1H2BN, AcK-HIST1H2BM, AcK-HIST1H2BB (H2BC3), AcK-HIST1H2BH (H2BC9), AcK-HIST1H2BO, Ack-HIST2H2BE, AcK-HIST1H2BJ, acK H2BFS (H2BC12L)
  AcK-HIST1H2BK: with N6-acetyl-L-lysine
  AcK-HIST3H2BB: with N6-acetyl-L-lysine
  AcK-HIST1H2BA (H2BC1): with N6-acetyl-L-lysine
  AcK-HIST1H2BC (H2BC4): with N6-acetyl-L-lysine
  AcK-HIST1H2BD (H2BC5): with N6-acetyl-L-lysine
  AcK-HIST1H2BL: with N6-acetyl-L-lysine
  AcK-HIST1H2BN: with N6-acetyl-L-lysine
  AcK-HIST1H2BM: with N6-acetyl-L-lysine
  AcK-HIST1H2BB (H2BC3): with N6-acetyl-L-lysine
  AcK-HIST1H2BH (H2BC9): with N6-acetyl-L-lysine
  AcK-HIST1H2BO: with N6-acetyl-L-lysine
  Ack-HIST2H2BE: with N6-acetyl-L-lysine
  AcK-HIST1H2BJ: with N6-acetyl-L-lysine
  acK H2BFS (H2BC12L): with N6-acetyl-L-lysine
  acK H3 Nucleosome = complex of 2 HIST1H4 (H4C1), 2 Histone H2B, 2 acK Histone H3, 2 Histone H2A
  acK Histone H3 = any of acK H3F3A (H3-3A), Histone H3a (H3C1) {N6-acetyl-L-lysine}, acK HIST2H3A (H3C15)
  acK H3F3A (H3-3A): with N6-acetyl-L-lysine
  acK HIST2H3A (H3C15): with N6-acetyl-L-lysine
References, PMID: 34725129, 23791785, 9427644, 28977666, 25384982, 28533432, 28512350, 15643425, 9885572, 24923445, 9804427, 38971208
Followed by: step 8

Step 8. NuRD deacetylates nucleosomes
This reaction shows a generic representation of the histone deacetylation activity of the NuRD complex on a non-specific acetylated chromatin template. The NuRD complex is recruited to specific regions in the genome by virtue of the DNA- and histone-binding properties of its components, as well as through protein-protein interactions with sequence-specific transcription factors, some of which are illustrated in this pathway (reviewed in Asmamaw et al, 2024; Alendar and Berns, 2021). NuRD binds to a di-nucleosome substrate and interacts with adjacent acetylated nucleosomes (Millard et al, 2013). Histone deacetylase activity is provided by the HDAC1 and/or HDAC2 components of the complex. (Xue et al, 1998; reviewed in Torchy et al, 2015).
Equation: chromatin with acetylated nucleosome + H2O → acetate + chromatin
Compartment: nucleoplasm
Catalyst: NuRD, histone deacetylase activity (active unit: HDAC1,HDAC2) (EC 3.5.1.98)
Where:
  chromatin = complex of Nucleosome (Deacetylated), Double Strand DNA
  Nucleosome (Deacetylated) = complex of 2 HIST1H4 (H4C1), 2 Histone H2B, 2 Histone H2A, 2 Histone H3
References, PMID: 34725129, 23791785, 9885572, 25796366, 38971208

Step 9. MBD3L1 binds MBD2 NuRD core complex
MBD3L1 interacts with MBD2-containing NuRD complexes through the N-terminal region of MBD3 (Jin et al, 2005). MBD3L2 and homolog MBD3L1 are MBD2- and MBD3-related proteins that may modulate the repression activity of the NuRD complex (Jiang et al, 2002; Jiang et al, 2004l; Jin et al, 2005). MBD3L1 is more narrowly expressed than MBD3L2 and is predominantly expressed in the testis (Jian et al, 2002; Jiang et al, 2004). MBD3L1 lacks the N-terminal CpG methyl-binding domain interacts. MBD3L1 interacts with the C-terminal coiled-coil region of MBD2 through its N-terminal regions (Jiang et al, 2004). MBD3L1 does not interact with MBD3 and does not colocalize with MBD3 in vivo (Jiang et al, 2004). MBD3L1 interacts with MBD2 through a region on MBD2 that partially overlaps with the MBD3-MBD2 interaction surface, suggesting a possible competitive binding model between MBD3L1 and MBD3 (Jiang et al, 2004). This competition may play a role in displacing NuRD complexes from the DNA (Jiang et al, 2004).
Equation: MBD3L1 + HDAC1,HDAC2:MTA1,MTA2,MTA3:RBBP4,BBP7:MBD2:GATAD2A,GATAD2B → MBD3L1:HDAC1,HDAC2:MTA1,MTA2,MTA3:RBBP4,RBBP7:MBD2:GATAD2A,GATAD2B
Compartment: nucleoplasm
Where:
  HDAC1,HDAC2:MTA1,MTA2,MTA3:RBBP4,BBP7:MBD2:GATAD2A,GATAD2B = complex of HDAC1, HDAC2:MTA1, MTA2, MTA3:RBBP4,RBBP7, SUMO1-GATAD2A, SUMO1-GATAD2B, MBD2
  MBD3L1:HDAC1,HDAC2:MTA1,MTA2,MTA3:RBBP4,RBBP7:MBD2:GATAD2A,GATAD2B = complex of MBD3L1, HDAC1,HDAC2:MTA1,MTA2,MTA3:RBBP4,BBP7:MBD2:GATAD2A,GATAD2B
References, PMID: 15456747, 12504854, 15701600

Step 10. MBD3L2 binds MBD3 NuRD core complex
MBD3L2 interacts with MBD3-containing NuRD complexes through the N-terminal region of MBD3 (Jin et al, 2005). MBD3L2 and homolog MBD3L1 are MBD2- and MBD3-related proteins that may modulate the repression activity of the NuRD complex (Jiang et al, 2002; Jiang et al, 2004l; Jin et al, 2005). MBD3L2 is more widely expressed and interacts with MBD3 through N-terminal regions in both proteins, but not with MBD2, as assessed by GST pulldowns in AD293 cells (Jin et al, 2005). MBD3L2 interacts with MBD3 through a region on MBD3 that partially overlaps with the MBD3-MBD2 interaction surface, suggesting a possible competitive binding model between MBD3L2 and MBD2 (Jin et al, 2005). This competition may play a role in displacing NuRD complexes from the DNA (Jin et al, 2005).
Equation: MBD3L2 + HDAC1,HDAC2:MTA1,MTA2,MTA3:RBBP4,BBP7:MBD3:GATAD2A,GATAD2B → MBD3L2:HDAC1,HDAC2:MTA1,MTA2,MTA3:RBBP4,RBBP7:MBD3:GATAD2A,GATAD2B
Compartment: nucleoplasm
Where:
  HDAC1,HDAC2:MTA1,MTA2,MTA3:RBBP4,BBP7:MBD3:GATAD2A,GATAD2B = complex of HDAC1, HDAC2:MTA1, MTA2, MTA3:RBBP4,RBBP7, SUMO1-GATAD2A, SUMO1-GATAD2B, MBD3
  MBD3L2:HDAC1,HDAC2:MTA1,MTA2,MTA3:RBBP4,RBBP7:MBD3:GATAD2A,GATAD2B = complex of MBD3L2, HDAC1,HDAC2:MTA1,MTA2,MTA3:RBBP4,BBP7:MBD3:GATAD2A,GATAD2B
References, PMID: 15456747, 12504854, 15701600

Members (sub-pathways included) (65): CDK2AP1, CDK2AP2, CHD3, CHD4, CHD5, FBP1, G6PC1, GATAD2A, GATAD2B, H2AB1, H2AC14, H2AC18, H2AC20, H2AC4, H2AC6, H2AC7, H2AJ, H2AX, H2AZ2, H2BC1, H2BC11, H2BC12, H2BC12L, H2BC13, H2BC14, H2BC15, H2BC17, H2BC21, H2BC26, H2BC3, H2BC4, H2BC5, H2BC9, H3-3A, H3C1, H3C15, H4C1, HDAC1, HDAC2, IKZF1, IKZF2, IKZF3, MBD2, MBD3, MBD3L1, MBD3L2, MTA1, MTA2, MTA3, NR2C2, NR2F2, PCK1, PHF6, PWWP2A, PWWP2B, RBBP4, RBBP7, SUMO1, TCF19, UBE2I, ZMYND8, ZNF532, ZNF592, ZNF687, ZNF827